# Lysine regulon

Organism: Shewanella baltica OS155
Source: RegPrecise 3
Regulator type: RNA regulatory element
Size: 3 genes in 2 operons
Method: comparative genomics reconstruction; positions are relative to the first gene's start codon

Regulated operons:
Operon lysC-dapA
  Element: GGAACAGAAGAGGAG... at -324 (score 88.8)
  lysC (Sbal_0788): Aspartokinase (EC 2.7.2.4)
  dapA (Sbal_0789): Dihydrodipicolinate synthase (EC 4.2.1.52)
Operon lysW
  Element: TCTTAGAAGTAGAGG... at -277 (score 117.6)
  lysW (Sbal_2845): Predicted lysine transporter, NhaC family

Biological process: Lysine biosynthesis
Effector: Lysine
Regulator family: RF00168
Regulog: Lysine - Shewanellaceae
